Lysosome membrane
Organism: Homo sapiens
Source: TopDB, membrane

Members (24):
1. ACP2, ATP13A2, CD164, CLCN7, CLN3, CTNS, GLMP, HGSNAT, HLA-DMA, ITM2C, M6PR, OSTM1, RNF167, SCARB2, SIDT2, SLC15A3, SLC15A4, SLC38A9, SLC49A4, SLC66A1, SNX14, SPNS1, TSC1, VAMP8